Lipopolysaccharide biosynthesis in Stenotrophomonas maltophilia (strain K279a)

Class: Bacterial outer membrane biogenesis

Member: 3-deoxy-manno-octulosonate cytidylyltransferase, gene kdsB (Smlt1642), UniProt B2FK23, EC 2.7.7.38
  3-deoxy-alpha-D-manno-oct-2-ulosonate + CTP = CMP-3-deoxy-beta-D-manno-octulosonate + diphosphate [RHEA:23448]
  Location: Cytoplasm
  Function: Activates KDO (a required 8-carbon sugar) for incorporation into bacterial lipopolysaccharide in Gram-negative bacteria.
  Evidence for the pathway: by sequence model
